dctn1a (ZFIN:ZDB-GENE-070117-2205)
Organism: Danio rerio
Type: Gene Ontology causal activity model

Annotated activities:
- dctn1a acts causally upstream of or within neuron fate commitment [mutant phenotype: PMID 18805097]
- dctn1a acts causally upstream of or within nuclear migration [mutant phenotype: PMID 17785424]
- dctn1a acts causally upstream of or within camera-type eye photoreceptor cell differentiation [genetic interaction: PMID 20412557]
- dctn1a acts causally upstream of or within retina development in camera-type eye [mutant phenotype: PMID 11517263]
- dctn1a acts causally upstream of or within apical protein localization [mutant phenotype: PMID 17785424]
- dctn1a acts causally upstream of or within retina morphogenesis in camera-type eye [mutant phenotype: PMID 18805097]
- dctn1a acts causally upstream of or within retina layer formation [genetic interaction: PMID 18805097]